Organisms with evidence: Arabidopsis thaliana, Nicotiana sylvestris, Petunia x hybrida, Sorghum bicolor, Spinacia oleracea
Source: PlantCyc 17.0

Steps:
1. chorismate <=> prephenate (EC 5.4.99.5)
   enzyme: GRMZM2G116087_P01 [Zea mays], encoded by GRMZM2G116087_P01; located in chloroplast stroma
   enzyme: chorismate mutase [Arabidopsis thaliana], encoded by AT1G69370; evidence: PMID 10564818, 8953244. Note: Three genes encoding chorismate mutase exist in Arabidopsis. AtCM1 and CM-3 are the plastidic isoforms, and AtCM2 the cytosolic isoform. The three genes are expressed in different tissues. In addition, AtCM1 is elicitor- and pathogen induced. Enzymatic activities of the three isoforms were demonstrated by complementing an E.coli and a yeast chorismate mutase-deficient strain. The enzymatic activities of AtCM1 and CM-3 are inhibited by phenylalanine and tyrosine, whereas the enzymatic activity of AtCM2 is not affected. Whilst the role of AtCM1 and CM-3 in tyrosine and phenylalanine biosynthesis is sound, the physiological role of AtCM2 is not clea
   enzyme: chorismate mutase [Zea mays], encoded by Zm00001d015509; located in cytosol
   enzyme: chorismate mutase [Arabidopsis thaliana], encoded by AT5G10870, AT3G29200; evidence: PMID 8953244, 10564818. Note: Three genes encoding chorismate mutase exist in Arabidopsis. AtCM1 and CM-3 are the plastidic isoforms, and AtCM2 the cytosolic isoform. The three genes are expressed in different tissues. In addition, AtCM1 is elicitor- and pathogen induced. Enzymatic activities of the three isoforms were demonstrated by complementing an E.coli and a yeast chorismate mutase-deficient strain. The enzymatic activities of AtCM1 and CM-3 are inhibited by phenylalanine and tyrosine, whereas the enzymatic activity of AtCM2 is not affected. Whilst the role of AtCM1 and CM-3 in tyrosine and phenylalanine biosynthesis is sound, the physiological role of AtCM2 is not clear.
2. prephenate + L-aspartate <=> L-arogenate + oxaloacetate (EC 2.6.1.78)
   no enzyme is linked to this step in the database
3. prephenate + L-glutamate <=> L-arogenate + 2-oxoglutarate (EC 2.6.1.79)
   enzyme: prephenate aminotransferase [Nicotiana sylvestris], gene not recorded
   enzyme: prephenate aminotransferase [Petunia x hybrida], gene not recorded
   enzyme: prephenate aminotransferase [Arabidopsis thaliana], encoded by AT2G22250; located in plastid
   follows step 1
4. H+ + L-arogenate => CO2 + H2O + L-phenylalanine (EC 4.2.1.91)
   enzyme: arogenate dehydratase [Arabidopsis thaliana], encoded by AT2G27820, AT3G44720, AT3G07630, AT1G11790, AT5G22630; evidence: PMID 16415218, 17726025. Note: There are six genes in the Arabidopsis genome previously predicted as prephenate dehydratase based on sequence similarity. Warpeha et al. demonstrated that PD1, encoded by one of the six genes, has prephenate dehydratase activity in vitro. However arogenate was not tested as an alternative substrate in that study. Thus it was not clear whether or not prephenate is the preferred substrate. Subsequently, Cho et al. expressed all six genes in E. coli and analyzed enzyme activities of the recombinant proteins. It was shown that three of them (AT2G27820, AT3G44720, At5G22630) lack any detectable activity towards prephenate, and the other three had significantly higher activity with arogenate than prephenate. The catalytic efficiency (Kcat/Km) for arogenate was 98-, 28- and 32-fold higher than that of prephenate when tested with AT1G08250, AT1G11790 and At3G07630, respectively. Consequently all six genes were re-annotated as arogenate dehydratase.
   enzyme: arogenate dehydratase [Spinacia oleracea], gene not recorded; activated by L-tyrosine (allosteric); inhibited by L-phenylalanine (competitive)
   enzyme: arogenate dehydratase [Sorghum bicolor], gene not recorded
   enzyme: arogenate dehydratase [Arabidopsis thaliana], encoded by AT1G08250; located in chloroplast; evidence: PMID 16415218, 17726025. Note: There are six genes in the Arabidopsis genome previously predicted as prephenate dehydratase based on sequence similarity. Warpeha et al. demonstrated that PD1, encoded by one of the six genes, has prephenate dehydratase activity in vitro. However arogenate was not tested as an alternative substrate in that study. Thus it was not clear whether or not prephenate is the preferred substrate. Subsequently, Cho et al. expressed all six genes in E. coli and analyzed enzyme activities of the recombinant proteins. It was shown that three of them (AT2G27820, AT3G44720, At5G22630) lack any detectable activity towards prephenate, and the other three had significantly higher activity with arogenate than prephenate. The catalytic efficiency (Kcat/Km) for arogenate was 98-, 28- and 32-fold higher than that of prephenate when tested with AT1G08250, AT1G11790 and At3G07630, respectively. Consequently all six genes were re-annotated as arogenate dehydratase.
   enzyme: arogenate dehydratase [Nicotiana sylvestris], gene not recorded; activated by L-tyrosine (allosteric); inhibited by Zn2+, Cu2+, Co2+, L-phenylalanine
   follows step 2

Genes (12): GRMZM2G116087_P01, AT1G69370, Zm00001d015509, AT5G10870, AT3G29200, AT2G22250, AT2G27820, AT3G44720, AT3G07630, AT1G11790, AT1G08250, AT5G22630

Pathway name: L-phenylalanine biosynthesis II

Identifier: PWY-3462
Pathway class: L-phenylalanine Biosynthesis
Part of: superpathway of L-phenylalanine and L-tyrosine biosynthesis
Expected taxonomic range: Bacteria; Fungi; Embryophyta
References: PMID 16415218, 17726025, 3124763, 3463961, 3985619

Summary:
The three aromatic amino acids, tryptophan, tyrosine, and phenylalanine, derived from the common precursor chorismate, are not only constituents of proteins but also precursors of many secondary metabolites found in plants. There are two possible routes to synthesize phenylalanine from the intermediate prephenate: via arogenate by the activity of prephenate aminotransferase or via phenylpyruvate by the activity of prephenate dehydratase. The phenylpyruvate route has been confirmed in many microorganisms including E.coli and yeast. However, compiling evidence suggests that many plants employ the arogenate route. There is so far no evidence for the phenylpyruvate route in plants. Prephenate dehydratase has never been detected in any plants. Yet, the two alternative routes have been reported co-exist in many microorganisms. Arogenate is the branch-point and the immediate precursor for the synthesis of both tyrosine and phenylalanine. Arogenate dehydratase is the key enzyme channeling arogenate towards phenylalanine synthesis. Its activity is strongly feedback inhibited by phenylalanine.
